HAO1, hydroxyacid oxidase (glycolate oxidase) 1 (Macaca mulatta)

Lipid-related gene in the LIPID MAPS Proteome Database (LMP014202). Gene ID 718360. UniProt F7HM71.

Alternate names: hydroxyacid oxidase (glycolate oxidase) 1;
Map Location: chromosome:10
KEGG pathways: Glyoxylate and dicarboxylate metabolism; Metabolic pathways; Peroxisome
GO function: FMN binding (IEA); glycolate oxidase activity (IEA)
GO process: fatty acid alpha-oxidation (IEA)
GO component: peroxisome (IEA)
Domains: Aldolase-type TIM barrel; Alpha-hydoxy_acid_DH_FMN; FMN-dep_DH; FMN_hydac_DH_AS